Reaction class: S0-S4a:*+*+*-O1d+O1d+O1d:*-*
KEGG reaction class RC00065 (atom-type changes at the reaction centre, the different atoms and the matched atoms)

Substrate-product pairs:
Sulfur / Sulfite
Sulfite / Hydrogen sulfide

Reactions:
Hydrogen sulfide + 3 NADP+ + 3 H2O <=> Sulfite + 3 NADPH + 3 H+ (R00858)
Hydrogen sulfide + 6 Oxidized ferredoxin + 3 H2O <=> Sulfite + 6 Reduced ferredoxin + 6 H+ (R00859)
4 Sulfur + 4 H2O + Oxygen <=> 2 Hydrogen sulfide + 2 Sulfite (R07365)
Sulfite + 3 NADH + 3 H+ <=> Hydrogen sulfide + 3 NAD+ + 3 H2O (R10146)
Hydrogen sulfide + 3 Coenzyme F420 + 3 H2O <=> Sulfite + 3 Reduced coenzyme F420 (R10803)

Pathways:
Sulfur metabolism (rn00920)
Metabolic pathways (rn01100)
Microbial metabolism in diverse environments (rn01120)
Sulfur cycle (rn01320)

Orthologs:
sulfite reductase (NADPH) flavoprotein alpha-component [EC:1.8.1.2] (K00380)
sulfite reductase (NADPH) hemoprotein beta-component [EC:1.8.1.2] (K00381)
anaerobic sulfite reductase subunit C (K00385)
sulfite reductase (ferredoxin) [EC:1.8.7.1] (K00392)
anaerobic sulfite reductase subunit A (K16950)
anaerobic sulfite reductase subunit B (K16951)
sulfur oxygenase/reductase [EC:1.13.11.55] (K16952)
